Curated chemical-gene interactions, Comparative Toxicogenomics Database
Organism: Pimephales promelas

Effects on cell and tissue processes:
- [N-(1,3-dimethylbutyl)-N'-phenyl-p-phenylenediamine quinone affects amino acid metabolic process] which results in increased abundance of the compound, in Liver (PMID 37451416)
- [N-(1,3-dimethylbutyl)-N'-phenyl-p-phenylenediamine quinone affects amino acid metabolic process] which results in increased abundance of the compound, in Gills (PMID 37451416)

Compound: methionine sulfoxide (MeSH C013111)
